# The Aspartate Amino Transferase (AAT) Family (TC 9.A.70)

Transporter Classification Database family. Class 9: Incompletely Characterized Transport Systems; subclass 9.A: Recognized transporters of unknown biochemical mechanism. 1 transport systems.

9.A.70.1.1  Mitochondrial aspartate amino transferase of 430 aas and 1 TMS, AAT or GOT2. Plays a role in fatty acid transport (Zhou et al. 1998; Mikłosz et al. 2016).
  Example: GOT2 of Homo sapiens
  Substrates: fatty acid
  Protein: GOT2 (P00505) - Aspartate aminotransferase, mitochondrial - Homo sapiens (Human)
  Structures: 5AX8